3,5-Dichloro-2-methylmuconolactone
KEGG compound C18308

Properties
  Formula: C7H6Cl2O4
  Exact mass: 223.9643
  Mol weight: 225.02

Reactions
  3,5-Dichloro-2-methylmuconate <=> 3,5-Dichloro-2-methylmuconolactone (R09215, EC 5.5.1.7)
  3,5-Dichloro-2-methylmuconolactone <=> 3-Chloro-2-methyldienelactone + Hydrochloric acid (R09217, EC 5.5.1.7)

Pathways
  Toluene degradation (map00623)
  Microbial metabolism in diverse environments (map01120)

Cross-references
  PubChem: 103061490
  ChEBI: 81659
